Organism: Klebsiella variicola (strain 342) (Klebsiella pneumoniae)

Sub-pathway: glycerone phosphate from L-rhamnose
Step 1 of 3: L-rhamnose isomerase, gene rhaA (KPK_5468), UniProt B5XZ52, EC 5.3.1.14
  L-rhamnopyranose = L-rhamnulose [RHEA:23160]
  Cofactors: Mn(2+)
  Location: Cytoplasm
  Function: Catalyzes the interconversion of L-rhamnose and L-rhamnulose.
  Evidence for the pathway: by sequence model
Step 2 of 3: Rhamnulokinase, gene rhaB (KPK_5467), UniProt B5XZ51, EC 2.7.1.5
  L-rhamnulose + ATP = L-rhamnulose 1-phosphate + ADP + H(+) [RHEA:20117]
  Cofactors: Mg(2+)
  Function: Involved in the catabolism of L-rhamnose (6-deoxy-L-mannose). Catalyzes the transfer of the gamma-phosphate group from ATP to the 1-hydroxyl group of L-rhamnulose to yield L-rhamnulose 1-phosphate.
  Evidence for the pathway: by sequence model
Step 3 of 3: Rhamnulose-1-phosphate aldolase, gene rhaD (KPK_5470), UniProt B5XZ54, EC 4.1.2.19
  L-rhamnulose 1-phosphate = (S)-lactaldehyde + dihydroxyacetone phosphate [RHEA:19689]
  Cofactors: Zn(2+)
  Location: Cytoplasm
  Function: Catalyzes the reversible cleavage of L-rhamnulose-1-phosphate to dihydroxyacetone phosphate (DHAP) and L-lactaldehyde.
  Evidence for the pathway: by sequence model

Pathway: L-rhamnose degradation (carbohydrate degradation) in Klebsiella variicola (strain 342) (Klebsiella pneumoniae).
